# N-((R)-Pantothenoyl)-L-cysteine
KEGG compound C04079
Also called: D-Pantothenoyl-L-cysteine; N-Pantothenoylcysteine

Properties
Formula: C12H22N2O6S
Exact mass: 322.1199
Mol weight: 322.38

Reactions
N-((R)-Pantothenoyl)-L-cysteine <=> Pantetheine + CO2 (R02972, EC 4.1.1.30)
ATP + N-((R)-Pantothenoyl)-L-cysteine <=> ADP + (R)-4'-Phosphopantothenoyl-L-cysteine (R04391, EC 2.7.1.33)

Pathways
Pantothenate and CoA biosynthesis (map00770)

Cross-references
PubChem: 6773
ChEBI: 18416
J-GLOBAL: J2.746.251K
